Equation: monoglucosyl-enterobactin + H2O = [N-(2,3-dihydroxybenzoyl)-L-seryl]2-N-(C-5-[deoxy-beta-D-glucosyl]-2,3-dihydroxybenzoyl)-L-serine + H(+)
Left side:
- monoglucosyl-enterobactin: CHEBI:142958; formula C36H37N3O20, charge 0; SMILES O=C(N[C@H]1COC(=O)[C@@H](NC(=O)c2cccc(O)c2O)COC(=O)[C@@H](NC(=O)c2cc([C@@H]3O[C@H](CO)[C@@H](O)[C@H](O)[C@H]3O)cc(O)c2O)COC1=O)c1cccc(O)c1O
- H2O [water]: CHEBI:15377; formula H2O, charge 0; SMILES O
Right side:
- [N-(2,3-dihydroxybenzoyl)-L-seryl]2-N-(C-5-[deoxy-beta-D-glucosyl]-2,3-dihydroxybenzoyl)-L-serine [[N-(2,3-dihydroxybenzoyl)-L-seryl]2-N-(C-5-[deoxy-β-D-glucosyl]-2,3-dihydroxybenzoyl)-L-serine]: CHEBI:143023; formula C36H38N3O21, charge -1; SMILES O=C(N[C@@H](COC(=O)[C@H](COC(=O)[C@H](CO)NC(=O)c1cccc(O)c1O)NC(=O)c1cccc(O)c1O)C(=O)[O-])c1cc([C@@H]2O[C@H](CO)[C@@H](O)[C@H](O)[C@H]2O)cc(O)c1O
- H(+) [hydron]: CHEBI:15378; formula H, charge 1; SMILES [H+]
Reaction SMILES (left to right): O=C(N[C@H]1COC(=O)[C@@H](NC(=O)C2=CC=CC(O)=C2O)COC(=O)[C@@H](NC(=O)C2=C(O)C(O)=CC([C@@H]3O[C@H](CO)[C@@H](O)[C@H](O)[C@H]3O)=C2)COC1=O)C1=CC=CC(O)=C1O.[H]O[H]>>O=C(N[C@@H](COC(=O)[C@H](COC(=O)[C@H](CO)NC(=O)C1=C(O)C(O)=CC=C1)NC(=O)C1=C(O)C(O)=CC=C1)C(=O)[O-])C1=C(O)C(O)=CC([C@@H]2O[C@H](CO)[C@@H](O)[C@H](O)[C@H]2O)=C1.[H+]
Status: approved, chemically balanced.

Enzymes curated in Swiss-Prot (1 proteins, 1 organisms):
- Escherichia coli O6:H1 (strain CFT073 / ATCC 700928 / UPEC): iroE (A0A0H2V871; physiological direction left-to-right; experimental; PMID:16076215)

Literature: PMID:16076215

Enzyme classification: EC 3.1.1.107, apo-salmochelin esterase
Cross-references: MetaCyc RXN-20007; KEGG R12476
Rhea entry RHEA:60412.
